SSTR5
Organism: Homo sapiens
Identifier: P35346
Protein name: Somatostatin receptor type 5

Regulation collected from pathway and interaction resources:
- SST (Somatostatin) activates SSTR5 [CellCall, CellChatDB, CellPhoneDB, CellTalkDB, Fantom5, Guide2Pharma, HPMR, HPRD, Ramilowski2015, STRING, Wang, connectomeDB2020, iTALK, scConnect; PMID 10598788, 11520208, 15333679, 7908405, 7988476, 8769372, 9600011, 9650799, 9652348, 9724791, 9784130]
- CORT (Cortistatin) activates SSTR5 [CellChatDB, CellPhoneDB, CellTalkDB, Fantom5, Guide2Pharma, HPMR, HPRD, Ramilowski2015, STRING, Wang, connectomeDB2020, iTALK, scConnect; PMID 10598788, 11011067, 15333679, 9125122, 9205124, 9650799]
- UTS2B (Urotensin-2B) acts on SSTR5 [CellChatDB, Cellinker; PMID 31556942]
- Signalling regulators without a cited paper, each acts on SSTR5: GRK2 [PhosphoSite]
- Signalling regulators without a cited paper, each inhibits SSTR5: PRL [Wang]
- Small molecules without a cited paper, each acts on SSTR5: 6918011 [CancerDrugsDB]
- Phosphorylation at Thr333 by GRK2 [PhosphoSite]
- Binding partners, no direction known: GOPC [HINT, HPRD, InnateDB; PMID 16012170, 16263117, 18754678]; PDZK1 [HPRD, InnateDB; PMID 16012170]; PEX5 [HPRD, InnateDB; PMID 16012170]; SSTR1 [HINT, HPRD; PMID 10713101, 15247250]; SSTR5 [HINT, HPRD, Lit-BM-17; PMID 10713101, 18653781, 27984180, 9694905]

Intercellular roles and location: cell surface, extracellular, intracellular, plasma membrane, plasma membrane transmembrane, receptor, transmembrane
SIGNOR pathways: GPCR_HCC
NetPath pathways: Ghrelin